progesterone biosynthesis
Source: HumanCyc, through Pathway Commons. Organism: Homo sapiens.
Pathway Commons derived these pairs by rule from the database's reactions. Any PMIDs belong to those reactions, and may not test the pair.

Binary relations derived from the pathway's reactions:
- HSD3B1 catalyses a step that precedes the step catalysed by HSD3B2 [PMID 1363812, 1741954, 1944309, 2243100, 2770297, 12205101 and 1 more].
- HSD3B2 catalyses a step that precedes the step catalysed by HSD3B1 [PMID 1401999, 1673569, 1920284, 1944309, 2066113, 2082186 and 8 more].
- pregnenolone is consumed under control of HSD3B1 [PMID 1944309, 2243100, 2770297, 12832414, 16023337, 16054388]; HSD3B2 [PMID 1944309, 2243100, 2770297, 12832414, 16023337].
- pregn-5-ene-3,20-dione is consumed under control of HSD3B1, HSD3B2 [PMID 1944309, 2243100, 2770297, 12832414].
- pregnenolone is used to produce pregn-5-ene-3,20-dione [PMID 1944309, 2243100, 2770297, 12832414].
- pregn-5-ene-3,20-dione is used to produce progesterone [PMID 1944309, 2243100, 2770297, 12832414].
- HSD3B1 controls production of progesterone [PMID 1944309, 2243100, 2770297, 12832414, 16023337, 16054388]; pregn-5-ene-3,20-dione [PMID 1944309, 2243100, 2770297, 12832414].
- HSD3B2 controls production of progesterone [PMID 1944309, 2243100, 2770297, 12832414, 16023337]; pregn-5-ene-3,20-dione [PMID 1944309, 2243100, 2770297, 12832414].

Genes (2): HSD3B1, HSD3B2
Small molecules (3): pregn-5-ene-3,20-dione; pregnenolone; progesterone